EC 1.14.13.252: GorA (BRENDA)

Li, B.; Lowe-Power, T.; Kurihara, S.; Gonzales, S.; Naidoo, J.; MacMillan, J.B.; Allen, C.; Michael, A.J. Functional identification of putrescine C- and N-hydroxylases (2016), ACS Chem. Biol., 11, 2782-2789.
Organisms: Shewanella oneidensis
Protein: pubA (Q8ECU3)
Natural substrates and products: putrescine + NADPH + H+ + O2 -> N-hydroxyputrescine + NADP+ + H2O
Cofactors: FAD; NADPH
Cloning: expressed in Escherichia coli BL21(DE3) cells
Names used: pubA

Kadi, N.; Arbache, S.; Song, L.; Oves-Costales, D.; Challis, G. Identification of a gene cluster that directs putrebactin biosynthesis in Shewanella species PubC catalyzes cyclodimerization of N-hydroxy-N-succinylputrescine (2008), J. Am. Chem. Soc., 130, 10458-10459.
Organisms: Shewanella sp.
Natural substrates and products: putrescine + NADPH + H+ + O2 -> N-hydroxyputrescine + NADP+ + H2O
Cofactors: FAD; NADPH
Names used: pubA

Esuola, C.; Babalola, O.; Heine, T.; Schwabe, R.; Schloemann, M.; Tischler, D. Identification and characterization of a FAD-dependent putrescine N-hydroxylase (GorA) from Gordonia rubripertincta CWB2 (2016), J. Mol. Catal. B, 134, 378-389.
Organisms: Gordonia rubripertincta, Gordonia rubripertincta CWB2
Substrates and products: cadaverine + NADH + H+ + O2 -> N-hydroxycadaverine + NAD+ + H2O (51% activity compared to putrescine plus NADPH) [Gordonia rubripertincta, Gordonia rubripertincta CWB2]; cadaverine + NADPH + H+ + O2 -> N-hydroxycadaverine + NADP+ + H2O (49% activity compared to putrescine plus NADPH) [Gordonia rubripertincta, Gordonia rubripertincta CWB2]; hexamethylenediamine + NADH + H+ + O2 -> N-hydroxyhexamethylenediamine + NAD+ + H2O (47% activity compared to putrescine plus NADPH) [Gordonia rubripertincta]; hexamethylenediamine + NADPH + H+ + O2 -> N-hydroxyhexamethylenediamine + NADP+ + H2O (34% activity compared to putrescine plus NADPH) [Gordonia rubripertincta, Gordonia rubripertincta CWB2]; putrescine + NADH + H+ + O2 -> N-hydroxyputrescine + NAD+ + H2O (49% activity compared to putrescine plus NADPH) [Gordonia rubripertincta, Gordonia rubripertincta CWB2]; putrescine + NADPH + H+ + O2 -> N-hydroxyputrescine + NADP+ + H2O (100% activity) [Gordonia rubripertincta, Gordonia rubripertincta CWB2]
Cofactors: FAD (dependent on) [Gordonia rubripertincta]; NADPH [Gordonia rubripertincta]
KM: 0.0052 mM for NADPH (NADPH oxidation assay, at pH 8.0 and 24°C) [Gordonia rubripertincta]; 0.3616 mM for putrescine (NADPH oxidation assay, at pH 8.0 and 24°C) [Gordonia rubripertincta]
kcat: 0.266 s-1 for putrescine (NADPH oxidation assay, at pH 8.0 and 24°C) [Gordonia rubripertincta]
Subunits: x * 51400, His10-tagged enzyme, SDS-PAGE [Gordonia rubripertincta]; x * 51000, SDS-PAGE [Gordonia rubripertincta]
pH range: 7-8 (highly active in potassium phosphate buffer) [Gordonia rubripertincta]
Temperature optimum: 33 °C [Gordonia rubripertincta]
Thermal stability: 24-33 °C (the enzyme retains 48% activity at 24°C. The enzyme is most active at 33°C, but, it is already unstable at this temperature) [Gordonia rubripertincta]
Cloning: expressed in Escherichia coli BL21(DE3) cells [Gordonia rubripertincta]
Purification: HisTrap column chromatography, and Superdex 200 gel filtration [Gordonia rubripertincta]
Names used: GorA [Gordonia rubripertincta]
kcat/KM Value [1/(mM*s)]: 0.748 (NADPH oxidation assay, at pH 8.0 and 24°C) [Gordonia rubripertincta]

Saroja, N.; Mohan, A.; Srividya, D.; Supreetha, K. Chaperone-assisted expression and purification of putrescine monooxygenase from Shewanella putrefaciens-95 (2019), Protein Expr. Purif., 157, 9-16.
Organisms: Shewanella putrefaciens, Shewanella putrefaciens 95 JCM (20190)
Protein: A0A4D6BRL2 [Shewanella putrefaciens, Shewanella putrefaciens 95 JCM (20190)]
Natural substrates and products: putrescine + NADPH + H+ + O2 -> N-hydroxyputrescine + NADP+ + H2O [Shewanella putrefaciens, Shewanella putrefaciens 95 JCM (20190)]
Substrates and products: L-lysine + NADPH + H+ + O2 -> N-hydroxy-L-lysine + NADP+ + H2O [Shewanella putrefaciens, Shewanella putrefaciens 95 JCM (20190)]
Cofactors: FAD (dependent on) [Shewanella putrefaciens]; NADPH (dependent on) [Shewanella putrefaciens]
KM: 3.99 mM for putrescine (at pH 7.5 and 25°C) [Shewanella putrefaciens]; 4.1 mM for L-lysine (at pH 7.5 and 25°C) [Shewanella putrefaciens]
Specific activity: 0.272 µmol/min/mg (after 6.08fold purification, at pH 7.5 and 25°C) [Shewanella putrefaciens]; 0.447 µmol/min/mg (cell-free extract, at pH 7.5 and 25°C) [Shewanella putrefaciens]
Subunits: x * 54000, SDS-PAGE [Shewanella putrefaciens]
Cloning: expressed in Escherichia coli BL21 Star (DE3) cells [Shewanella putrefaciens]
Purification: His Trap column chromatography and Sephadex G25 gel filtration [Shewanella putrefaciens]
Names used: PMO [Shewanella putrefaciens]; putrescine monooxygenase [Shewanella putrefaciens]
kcat/KM Value [1/(mM*s)]: 0.0238 (at pH 7.5 and 25°C) [Shewanella putrefaciens]; 0.0615 (at pH 7.5 and 25°C) [Shewanella putrefaciens]